Organism: Mus musculus

Ligands in cell-cell communication lists:
- Avp (Vasopressin-neurophysin 2-copeptin): listed by Baccin 2020, Cain 2020, CellChatDB v2, CellTalkDB, ConnectomeDB2025, LIANA mouse consensus, NicheNet v1, OmniPath ligrecextra, Skelly 2018, Yuzwa 2016; AVP signalling; secreted signaling; KEGG: mmu04080; inferred from the human pair; stimulation; secreted ligand; curators' verdict: not expressed; PMID 23360744, 10519430, 10780976, 11012895, 12446593, 15084136, 16158071, 7774575, 9264324, 9322919, 9459574, 9864265, 9884074, 36054364, 11857925, 32360346, 33664408, 33742150, 34020960, 1560825, 10644689
- Oxt (Oxytocin-neurophysin 1): listed by Baccin 2020, Cain 2020, CellTalkDB, ConnectomeDB2025, LIANA mouse consensus, NicheNet v1, OmniPath ligrecextra, Skelly 2018; inferred from the human pair; stimulation; secreted ligand; curators' verdict: not expressed; PMID 10026828, 9884074, 9322919, 7774575, 9459574, 12660315, 9264324, 30737392
- C1qtnf1 (Complement C1q tumor necrosis factor-related protein 1): listed by Baccin 2020, Cain 2020, LIANA mouse consensus, OmniPath ligrecextra, Skelly 2018; secreted ligand; curators' verdict: not expressed; PMID 12409230
- Gnas (Protein ALEX): listed by Baccin 2020, Cain 2020, LIANA mouse consensus, OmniPath ligrecextra, Skelly 2018; secreted ligand; curators' verdict: not expressed; PMID 34020960, 8621513, 15782186
- Adcyap1 (Pituitary adenylate cyclase-activating polypeptide): listed by NicheNet v1; predicted
- Adm (Pro-adrenomedullin): listed by NicheNet v1; predicted
- Adm2 (Protein ADM2): listed by NicheNet v1; predicted
- Apob (Apolipoprotein B-100): listed by NicheNet v1; predicted
- Calca (Calcitonin gene-related peptide 1): listed by NicheNet v1; predicted
- Calcb (Calcitonin gene-related peptide 2): listed by NicheNet v1; predicted
- Cga (Glycoprotein hormones alpha chain): listed by NicheNet v1; predicted
- Crh (Corticotropin-releasing hormone): listed by NicheNet v1; predicted
- Egf (Pro-epidermal growth factor): listed by NicheNet v1; predicted
- Fshb (Follitropin subunit beta): listed by NicheNet v1; predicted
- Gcg (Pro-glucagon): listed by NicheNet v1; predicted
- Ghrh (Somatoliberin): listed by NicheNet v1; predicted
- Gip (Gastric inhibitory polypeptide): listed by NicheNet v1; predicted
- Iapp (Islet amyloid polypeptide): listed by NicheNet v1; predicted
- Insl3 (Insulin-like 3): listed by NicheNet v1; predicted
- L-Arginine: listed by MEBOCOST; metabolite receptor; PMID 24706579
- Lhb (Lutropin subunit beta): listed by NicheNet v1; predicted
- Nps (Neuropeptide S): listed by NicheNet v1; predicted
- Pomc (Pro-opiomelanocortin): listed by NicheNet v1; predicted
- Pth (Parathyroid hormone): listed by NicheNet v1; predicted
- Pth2 (Tuberoinfundibular peptide of 39 residues): listed by NicheNet v1; predicted
- Pthlh (Parathyroid hormone-related protein): listed by NicheNet v1; predicted
- Rln1 (Prorelaxin 1): listed by NicheNet v1; predicted
- Rln3 (Relaxin-3): listed by NicheNet v1; predicted
- Sct (Secretin): listed by NicheNet v1; predicted
- Trf: listed by NicheNet v1; predicted
- Tshb (Thyrotropin subunit beta): listed by NicheNet v1; predicted
- Vip (VIP peptides): listed by NicheNet v1; predicted
- Wnt5a (Protein Wnt-5a): listed by NicheNet v1; predicted

Receptor: Avpr2
Protein name: Vasopressin V2 receptor